Organism: Klebsiella pneumoniae subsp. pneumoniae (strain ATCC 700721 / MGH 78578)

Sub-pathway: glutathione from L-cysteine and L-glutamate
Step 1 of 2: Glutamate--cysteine ligase, gene gshA (KPN78578_29640), UniProt A6TCV4, EC 6.3.2.2
  L-cysteine + L-glutamate + ATP = gamma-L-glutamyl-L-cysteine + ADP + phosphate + H(+) [RHEA:13285]
  Evidence for the pathway: by sequence model

Pathway: glutathione biosynthesis (sulfur metabolism) in Klebsiella pneumoniae subsp. pneumoniae (strain ATCC 700721 / MGH 78578).
